MNXR173746: methane,quinol:oxygen oxidoreductase

Reaction: a quinol + O2 + methane = C15602 + methanol + H2O
Not balanced or not checked.
EC numbers: 1.14.18.3 (methane monooxygenase (particulate))

The same reaction in each source database:
- ModelSEED rxn16360 (methane,quinol:oxygen oxidoreductase; R09518): O2 + Methane + p-Hydroquinone = H2O + Methanol + C15602
